Reaction: keto-D-fructose + D-glyceraldehyde 3-phosphate = D-xylulose 5-phosphate + D-erythrose
Mass and charge balanced.
Compounds:
- keto-D-fructose (MNXM1363863; chebi:48095), C6H12O6, charge 0, SMILES O=C(CO)[C@@H](O)[C@H](O)[C@H](O)CO
- D-glyceraldehyde 3-phosphate (MNXM1372045; chebi:59776), C3H5O6P, charge -2, SMILES O=C[C@H](O)COP(=O)([O-])[O-]
- D-xylulose 5-phosphate (MNXM186; chebi:57737), C5H9O8P, charge -2, SMILES O=C(CO)[C@@H](O)[C@H](O)COP(=O)([O-])[O-]
- D-erythrose (MNXM737002; chebi:27904), C4H8O4, charge 0, SMILES O=C[C@H](O)[C@H](O)CO

The same reaction in each source database:
- SABIO-RK: D-Xylulose 5-phosphate + D-Erythrose = D-Glyceraldehyde 3-phosphate + D-Fructose

Names: transketolase
EC numbers: 2.2.1.1 (transketolase)
Source identifiers: SABIO-RK 10516
MetaNetX MNXR129790
